# CtsR regulon

Organism: Streptococcus agalactiae 2603V/R
Source: RegPrecise 3
Regulator type: Transcription factor
Regulation mode: repressor
Size: 7 genes in 5 operons
Method: comparative genomics reconstruction; positions are relative to the first gene's start codon

Regulated operons:
Operon clpP
  Site: TATTATTTGACCTTTGTTGACCAA at -67 (score 6.6)
  clpP (SAG1585): ATP-dependent Clp protease proteolytic subunit (EC 3.4.21.92)
Operon clpE
  Site: TAAAGTTTGACTATATTTGACTAT at -65 (score 6.3)
  clpE (SAG0488): ATP-dependent Clp protease, ATP-binding subunit ClpE
Operon ctsR-clpC
  Site: ATAGTCAGTTATAGTCAAAGAGGA at -36 (score -0.7)
  ctsR (SAG1829): Stress and heat shock response transcriptional regulator CtsR, CtsR family
  clpC (SAG1828): ATP-dependent Clp protease ATP-binding subunit ClpC
Operon groS-groL
  Site: TTTCTCTTGACTAATTCTGACCAA at -109 (score 6.3)
  groS (SAG2075): Heat shock protein 60 family co-chaperone GroES
  groL (SAG2074): Heat shock protein 60 family chaperone GroEL
Operon clpL
  Site: TATTTATTGACCTTTACTGACTAA at -144 (score 6.3)
  clpL (SAG1303): ATP-dependent Clp protease, ATP-binding subunit

Biological process: Heat shock response
Effector: Heat shock
Regulator family: CtsR
Regulator locus tag: SAG1829
Regulog: CtsR - Streptococcaceae
